9,10-Dihydroergocornine methanesulfonate
KEGG compound C14053

Properties
* Formula: C31H41N5O5. CH4SO3
* Exact mass: 659.2989
* Mol weight: 659.7934

Cross-references
* CAS: 14271-04-6
* PubChem: 854291
* ChEBI: 34502
* NIKKAJI: J220.475D
